Organism: Lactococcus lactis subsp. cremoris (strain MG1363)

Member: Acyl carrier protein, gene acpP (llmg_1786), UniProt A2RM31
  Location: Cytoplasm
  Function: Carrier of the growing fatty acid chain in fatty acid biosynthesis.
  Evidence for the pathway: by sequence model
Member: Beta-ketoacyl-[acyl-carrier-protein] synthase III, gene fabH (llmg_1787), UniProt A2RM32, EC 2.3.1.180
  malonyl-[ACP] + acetyl-CoA + H(+) = 3-oxobutanoyl-[ACP] + CO2 + CoA [RHEA:12080]
  Location: Cytoplasm
  Evidence for the pathway: by sequence model

Pathway: fatty acid biosynthesis (lipid metabolism) in Lactococcus lactis subsp. cremoris (strain MG1363).
